Organism: Mus musculus

Components:
- Dync1i2 (Cytoplasmic dynein 1 intermediate chain 2, UniProt O88487)
- Dynlt1 (Dynein light chain Tctex-type 1, UniProt P51807)
- Dynlrb1 (Dynein light chain roadblock-type 1, UniProt P62627)
- Dynll1 (Dynein light chain 1, cytoplasmic, UniProt P63168)
- Dync1li2 (Cytoplasmic dynein 1 light intermediate chain 2, UniProt Q6PDL0)
- Dync1h1 (Cytoplasmic dynein 1 heavy chain 1, UniProt Q9JHU4)

Evidence: biological system reconstruction evidence based on orthology evidence used in manual assertion (ECO:0005544)
References: PMID 24986880

Complex: Cytoplasmic dynein complex, variant 1
Complex Portal accession: CPX-5699

Cytoplasmic motor for the intracellular retrograde motility of vesicles and organelles along microtubules.

Gene Ontology: motor activity (GO:0003774); motor activity activator activity (GO:0140660); dynein complex (GO:0030286); microtubule binding (GO:0008017)